# Zinc fingers matrin-type
Organism: Homo sapiens
Source: HGNC, mainclass

Members (30):
- CIZ1, DNAJC21, MATR3, RBM20, SCAPER, SF3A2, SNRPC, TRIT1, WBP4, ZFHX2, ZFHX3, ZFHX4, ZFR, ZFR2, ZMAT1, ZMAT2, ZMAT3, ZMAT4, ZMAT5, ZNF318, ZNF346, ZNF385A, ZNF385B, ZNF385C, ZNF385D, ZNF407, ZNF593, ZNF622, ZNF638, ZNF830